Regulon: HmgR regulon
Species: Pseudomonas entomophila L48
Database: RegPrecise 3
Biological process: Tyrosine degradation
Effector: Homogentisate
Regulator family: IclR
Regulator locus tag: PSEEN4613
Regulog: HmgR - Pseudomonadaceae
Regulator type: Transcription factor
Regulation mode: repressor
Size: 5 genes in 2 operons
Method: comparative genomics reconstruction; positions are relative to the first gene's start codon

Regulated operons:
Operon hmgR
  Site: ATCGTAATCAGATTACGAA at -92 (score 6.4)
  hmgR (PSEEN4613): Tyrosine degradation transcriptional regulator, IclR family
Operon hmgA-hmgC-hmgB-COG2814
  Site: TTCGTAATCTGATTACGAT at -116 (score 6.4)
  hmgA (PSEEN4612): Homogentisate 1,2-dioxygenase (EC 1.13.11.5)
  hmgC (PSEEN4611): Fumarylacetoacetase (EC 3.7.1.2)
  hmgB (PSEEN4610): Maleylacetoacetate isomerase (EC 5.2.1.2)
  COG2814 (PSEEN4609): Predicted tyrosine transporter, COG2814 family
